dibromodiphenyl ether
Oryctolagus cuniculus, Comparative Toxicogenomics Database, MeSH C558403

Interactions in context:
- dibromodiphenyl ether analog promotes the reaction [Ryanodine binds to and results in increased activity of RYR1 protein] (PMID 21106467)
- Sirolimus inhibits the reaction [dibromodiphenyl ether analog promotes the reaction [Ryanodine binds to and results in increased activity of RYR1 protein]] (PMID 21106467)
